glycine betaine degradation I (MetaCyc pathway; reactions matched in BKMS-react)

- betaine-homocysteine S-methyltransferase (EC 2.1.1.5) [Homo sapiens BHMT; Mus musculus Bhmt]: betaine + L-homocysteine = dimethylglycine + L-methionine
   note: natural substrates
   ids: KEGG R02821; MetaCyc 2.1.1.5-RXN; SABIO-RK 2687; BRENDA BR40558
- dimethylglycine oxidase (EC 1.5.3.10): N,N-dimethylglycine + 5,6,7,8-tetrahydrofolate + O2 = sarcosine + 5,10-methylenetetrahydrofolate + H2O2
   note: natural substrates
   ids: KEGG R01564; MetaCyc RXN-22706; BRENDA BR37019
- sarcosine oxidase (5,10-methylenetetrahydrofolate-forming) (EC 1.5.3.24): sarcosine + 5,6,7,8-tetrahydrofolate + O2 = glycine + 5,10-methylenetetrahydrofolate + H2O2
   note: natural substrates
   ids: MetaCyc RXN-22742; BRENDA BR53416
- sarcosine oxidase (formaldehyde-forming) (EC 1.5.3.1) [Homo sapiens PIPOX; Mus musculus Pipox; Arabidopsis thaliana At2g24580]; 4-methylaminobutanoate oxidase (formaldehyde-forming) (EC 1.5.3.19); no enzyme assigned: sarcosine + H2O + O2 = glycine + formaldehyde + H2O2
   note: natural substrates
   ids: KEGG R00610; MetaCyc SARCOX-RXN; SABIO-RK 1001; BRENDA BR36905
- glycine hydroxymethyltransferase (EC 2.1.2.1) [Homo sapiens SHMT1, SHMT2; Mus musculus Shmt1, Shmt2; Saccharomyces cerevisiae S288C SHM2, SHM1; Escherichia coli K-12 glyA; Arabidopsis thaliana SHM4, SHM5, SHM6, SHM7, SHM1, SHM2, SHM3; Bacillus subtilis subsp. subtilis str. 168 glyA]: 5,10-methylenetetrahydrofolate + glycine + H2O = tetrahydrofolate + L-serine
   note: natural substrates
   ids: KEGG R00945; MetaCyc GLYOHMETRANS-RXN; SABIO-RK 95; BRENDA BR40573
- L-serine ammonia-lyase (EC 4.3.1.17) [Homo sapiens SDS, SDSL, SRR; Mus musculus Sds, Sdsl, Srr; Saccharomyces cerevisiae S288C CHA1, SDL1, YIL168W; Escherichia coli K-12 sdaA, sdaB, tdcB, tdcG; Arabidopsis thaliana SR; Bacillus subtilis subsp. subtilis str. 168 sdaAA, sdaAB]; no enzyme assigned: L-serine = 2-aminoprop-2-enoate + H2O
   note: a part of multi-step reaction   ec 4.3.1.17 (see R00220, R00590+R08698)   unclear reaction (see R00590+R08699); natural substrates
   ids: KEGG R00590; MetaCyc RXN-15125; BRENDA BR50833
-  (EC SPONTANEOUS); tryptophanase (EC 4.1.99.1) [Escherichia coli K-12 tnaA]; tyrosine phenol-lyase (EC 4.1.99.2); L-serine ammonia-lyase (EC 4.3.1.17) [Homo sapiens SDS, SDSL, SRR; Mus musculus Sds, Sdsl, Srr; Saccharomyces cerevisiae S288C CHA1, SDL1, YIL168W; Escherichia coli K-12 sdaA, sdaB, tdcB, tdcG; Arabidopsis thaliana SR; Bacillus subtilis subsp. subtilis str. 168 sdaAA, sdaAB]; cysteine-S-conjugate beta-lyase (EC 4.4.1.13) [Homo sapiens KYAT1, KYAT3; Mus musculus Kyat1, Kyat3; Saccharomyces cerevisiae S288C IRC7, STR3; Escherichia coli K-12 malY, metC; Arabidopsis thaliana At3g57050; Bacillus subtilis subsp. subtilis str. 168 patB, metC]; L-cysteate sulfo-lyase (EC 4.4.1.25); L-cysteine desulfidase (EC 4.4.1.28) [Escherichia coli K-12 metC; Arabidopsis thaliana LCD]; L-cystine beta-lyase (EC 4.4.1.35) [Arabidopsis thaliana CORI3]: 2-aminoprop-2-enoate = 2-iminopropanoate
   note: natural substrates
   ids: MetaCyc RXN-15124; BRENDA BR50834
- 2-iminobutanoate/2-iminopropanoate deaminase (EC 3.5.99.10) [Homo sapiens RIDA; Mus musculus Rida; Escherichia coli K-12 ridA; Arabidopsis thaliana RIDA; Bacillus subtilis subsp. subtilis str. 168 ridA]; tryptophanase (EC 4.1.99.1) [Escherichia coli K-12 tnaA]; tyrosine phenol-lyase (EC 4.1.99.2); L-serine ammonia-lyase (EC 4.3.1.17) [Homo sapiens SDS, SDSL, SRR; Mus musculus Sds, Sdsl, Srr; Saccharomyces cerevisiae S288C CHA1, SDL1, YIL168W; Escherichia coli K-12 sdaA, sdaB, tdcB, tdcG; Arabidopsis thaliana SR; Bacillus subtilis subsp. subtilis str. 168 sdaAA, sdaAB]; cysteine-S-conjugate beta-lyase (EC 4.4.1.13) [Homo sapiens KYAT1, KYAT3; Mus musculus Kyat1, Kyat3; Saccharomyces cerevisiae S288C IRC7, STR3; Escherichia coli K-12 malY, metC; Arabidopsis thaliana At3g57050; Bacillus subtilis subsp. subtilis str. 168 patB, metC]; L-cysteate sulfo-lyase (EC 4.4.1.25); L-cysteine desulfidase (EC 4.4.1.28) [Escherichia coli K-12 metC; Arabidopsis thaliana LCD]; L-cystine beta-lyase (EC 4.4.1.35) [Arabidopsis thaliana CORI3]: 2-iminopropanoate + H2O = pyruvate + NH3
   note: natural substrates
   ids: MetaCyc RXN-15127; BRENDA BR50835
Gene names in square brackets are Swiss-Prot proteins with that EC number.